STON2: pathway-derived functional interactions
Reactome functional interaction network. Organism: Homo sapiens.

- STON2 is functionally linked, without direction, to [same complex, shared input] AAK1, ACTR2, ACTR3, AMPH, AP2A1, AP2A2, AP2B1, AP2M1, AP2S1, ARPC1A, ARPC2, ARPC3, ARPC4, ARPC5, BIN1, CLTA, CLTB, CLTC, CLTCL1, COPS2, COPS3, COPS4, COPS5, COPS6, COPS7A, COPS7B, COPS8, CTTN, DNAJC6, DNM2, EPS15, FCHO1, FCHO2, FNBP1, FNBP1L, GAK, GAPVD1, GPS1, HIP1, HIP1R, HSPA8, ITSN1, NECAP1, OCRL, PACSIN2, PIK3C2A, RAB5A, REPS1, SGIP1, SH3GL2, SNX9, SYNJ1, SYNJ2, SYT1, SYT2, SYT9, TOR1A, TRIP10, WASL.
- STON2 is functionally linked, without direction, to [shared input] NEDD8.